Regulated operon: yqjM
Species: Bacillus subtilis 168
Database: DBTBS 4.1

Genes
Genes Synonyms Direction Genome position Function COG ID
yqjM
+ 2475843..2476859 COG1902C

Operon evidence: Northern blotting
Reference: BSORF

Promoters

No Data

Terminator

Terminator sequence Absolute position Position from stop codon Free energy [kcal/mol] Downstream of
CATAAGAGATATCCTGTAGAGGATATCTCTTTTTTTATTTTTAG
     >>>>>>>>>>    <<<<<<<<<<
2476869..2476892
10..33
-15.9
yqjM
